Enzyme: PTPA
Organism: Homo sapiens
Modification: phosphorylation
Protein name: Serine/threonine-protein phosphatase 2A activator

Substrates and sites (the sources may list a subunit or partner of the modifying enzyme):
- AKT1: Ser473 [SIGNOR; PMID 21159657]